SCNN1D (Homo sapiens): relations recorded in HumanCyc
These relations were computed from reaction records, so a cited paper may support only one of the underlying steps.

SCNN1D catalyses a step that follows the step catalysed by ATP1A1 [PMID 1309946, 1325650, 2430951, 2477373, 2559024, 2838329 and 51 more]; ATP1A2 [PMID 1309946, 1325650, 2430951, 2477373, 2559024, 2838329 and 51 more]; ATP1A3 [PMID 1309946, 1325650, 2430951, 2477373, 2559024, 2838329 and 51 more]; ATP1A4 [PMID 1309946, 1325650, 2430951, 2477373, 2559024, 2838329 and 51 more]; ATP1B1 [PMID 1309946, 1325650, 2430951, 2477373, 2559024, 2838329 and 51 more]; ATP1B2 [PMID 1309946, 1325650, 2430951, 2477373, 2559024, 2838329 and 51 more]; ATP1B3 [PMID 1309946, 1325650, 2430951, 2477373, 2559024, 2838329 and 51 more]; FXYD2 [PMID 1309946, 1325650, 2430951, 2477373, 2559024, 2838329 and 51 more]; NKAIN1; NKAIN2; NKAIN3; NKAIN4; SLC24A2; SLC24A3; SLC24A4; SLC24A5; SLC8A1; SLC8A2.
SCNN1D catalyses a step that precedes the step catalysed by ATP1A1 [PMID 1309946, 1325650, 2430951, 2477373, 2559024, 2838329 and 51 more]; ATP1A2 [PMID 1309946, 1325650, 2430951, 2477373, 2559024, 2838329 and 51 more]; ATP1A3 [PMID 1309946, 1325650, 2430951, 2477373, 2559024, 2838329 and 51 more]; ATP1A4 [PMID 1309946, 1325650, 2430951, 2477373, 2559024, 2838329 and 51 more]; ATP1B1 [PMID 1309946, 1325650, 2430951, 2477373, 2559024, 2838329 and 51 more]; ATP1B2 [PMID 1309946, 1325650, 2430951, 2477373, 2559024, 2838329 and 51 more]; ATP1B3 [PMID 1309946, 1325650, 2430951, 2477373, 2559024, 2838329 and 51 more]; FXYD2 [PMID 1309946, 1325650, 2430951, 2477373, 2559024, 2838329 and 51 more]; NKAIN1; NKAIN2; NKAIN3; NKAIN4; SLC24A2; SLC24A3; SLC24A4; SLC24A5 [PMID 1309946, 1325650, 7720699, 8626462, 8987816, 9037075 and 41 more]; SLC8A1; SLC8A2.
SCNN1D controls transport of the chemical sodium(1+) [PMID 1309946, 1325650, 7720699, 8626462, 8987816, 9037075 and 38 more].
SCNN1D is in a complex with SCNN1A [PMID 12136275, 14681455, 15821171, 16423824, 21775436, 24043776]; SCNN1B [PMID 12136275, 14681455, 15821171, 16423824, 21775436, 24043776]; SCNN1G [PMID 12136275, 14681455, 15821171, 16423824, 21775436, 24043776].